Pathway figure: New Mfn-2 related synthetic peptide promotes vascular smooth muscle cell apoptosis via regulating the mitochondrial apoptotic pathway by inhibiting Akt signaling
Paper: A new Mfn-2 related synthetic peptide promotes vascular smooth muscle cell apoptosis via regulating the mitochondrial apoptotic pathway by inhibiting Akt signaling. Xinxin Zhang, et al. J Transl Med. 2021;19:395. PMC8451139, F8
Candidate Homo sapiens genes, from OCR of the figure and alias matching: BAD, BAX, MFN2, FAS, FADD
Candidate Mus musculus genes, from OCR of the figure and alias matching: Bad, Bax, Mfn2, Fas, Fasl, Fadd

Caption: Schematic description of the protective mechanisms by which MRSP promoted the apoptosis in VSMCs and the vascular wall after balloon injury. Cyto C, cytochrome c
